BAHD1: innate immunity interactions
Curated in InnateDB. Organism: Homo sapiens.

- AES interacts with BAHD1 (physical association). two hybrid, PMID 25416956